Selected epigenetic changes and host-virus interactions perpetrated by EBV nuclear antigens and latent membrane proteins
Epigenetic Mechanisms in Latent Epstein-Barr Virus Infection and Associated Cancers. Atharva S. Torne, et al. Cancers (Basel). 2024 Mar;16(5). PMC10931536, F4

Selected epigenetic changes and host-virus interactions perpetrated by EBV nuclear antigens and latent membrane proteins. Nuclear antigens (e.g., EBNA1) interact directly with transcription factors and/or intermediate proteins of signaling pathways that lead to the deposition of acetylation marks on histones, which translate into the upregulation of downstream targets of the corresponding intermediate, shown in the figure, as ATF3. EBNA2 can also bind DNA sites in the enhancer and promote transcription by attracting histone acetyltransferases (HATs) or transcription factors (TFs) to those sites. Alternatively, EBNA2 can also block the binding of transcription factors to promoters and repress the downstream targets of TFs, such as the EBNA2-mediated repression of CD79B via TF-blocking at the promoter. From a chromatin modeling perspective, EBNA3C recruits histone HATs and histone deacetylases (HDACs) to controlhistone configuration, thereby controlling transcriptional access for both viral and host TFs. Membrane proteins perpetrate similar changes via modulation of signaling activity. LMP1 modulates the NF-kB signaling pathway to inflict epigenetic changes such as CpG island methylation, lysine-specific histone methylation, and promoter-specific methylation to control gene transcription in EBVaGC, BL, and NPC. LMP2A mimics the BCR signaling cascade and directly targets the phosphorylation of STAT3, which subsequently binds and activates key promoters such as those that controls transcription of some factors EBVaGC. Figure composed using information from [28,38,179,180,181,182,183]

Candidate Homo sapiens genes, from OCR of the figure and alias matching: BCR, TRAF6, RELA, ATF3, CD79A, CD79B, SYK, BTK, BLNK, PLCG2, STAT3
